# MNT-MAX transcriptional repressor complex
Organism: Homo sapiens
Complex Portal accession: CPX-2518

Transcriptional repressor which recognizes an E box hexanucleotide DNA consensus sequence 5'-CACGTG-3' located within gene promoters. Antagonises transcriptional activation by MYC family members by competing for available MAX to form heterodimers, competiing with other heterodimers for E-box-binding sites, and also potentially directly repressing bound genes. MXD family members contain a short conserved amino acid sequence, which directly interacts with the SIN3A (CPX-3321.CPX-3323) or SIN3B (CPX-3322) histone deacetylase co-repressor complexes which mediate gene silencing.

Properties: The C-terminal basic-helix-loop-helix-leucine zipper domain (bHLHZ region) is important for DNA binding with each component of the complex interacting with half of the recognition site. The C-termini of the leucine zipper regions are responsible for heterodimerization.

Gene Ontology: Mad-Max complex (GO:0070443); RNA polymerase II cis-regulatory region sequence-specific DNA binding (GO:0000978); DNA-binding transcription repressor activity, RNA polymerase II-specific (GO:0001227); negative regulation of transcription by RNA polymerase II (GO:0000122); nucleus (GO:0005634)

Components:
1. MAX (Protein max, UniProt P61244)
2. MNT (Max-binding protein MNT, UniProt Q99583)

Evidence: physical interaction evidence used in manual assertion (ECO:0000353); intact:EBI-36999232
References: PMID 24384812, PMID 34572909, PMID 28230739